Disease: Gastric cancer
KEGG disease H00018
Category: Cancer

Gastric cancer (GC) is one of the world's most common cancers. According to Lauren's histological classification gastric cancer is divided into two distinct histological groups - the intestinal and diffuse types. Several genetic changes have been identified in intestinal-type GC. The intestinal metaplasia is characterized by mutations in p53 gene, reduced expression of retinoic acid receptor beta (RAR-beta) and hTERT expression. Gastric adenomas furthermore display mutations in the APC gene, reduced p27 expression and cyclin E amplification. In addition, amplification and overexpression of c-ErbB2, reduced TGF-beta receptor type I (TGFBRI) expression and complete loss of p27 expression are commonly observed in more advanced GC. The main molecular changes observed in diffuse-type GCs include loss of E-cadherin function by mutations in CDH1and amplification of MET and FGFR2F.

Genes
CDX2 (overexpression) (caudal type homeobox 2)
TERT (overexpression) (telomerase reverse transcriptase)
RARB (reduced expression) (retinoic acid receptor beta)
CDKN1B (reduced expression) (cyclin dependent kinase inhibitor 1B)
TGFBR1 (reduced expression) (transforming growth factor beta receptor 1)
ERBB2 (amplification) (erb-b2 receptor tyrosine kinase 2)
CCNE1 (amplification) (cyclin E1)
MET (amplification) (MET proto-oncogene, receptor tyrosine kinase)
FGFR2 (amplification) (fibroblast growth factor receptor 2)
MLH1 (methylation) (mutL homolog 1)
TP53 (tumor protein p53)
APC (APC regulator of Wnt signaling pathway)
CTNNB1 (catenin beta 1)
KRAS (KRAS proto-oncogene, GTPase)
NRAS (NRAS proto-oncogene, GTPase)
MUTYH (mutY DNA glycosylase)
PIK3CA (phosphatidylinositol-4,5-bisphosphate 3-kinase catalytic subunit alpha)
CASP10 (caspase 10)
IRF1 (interferon regulatory factor 1)
KLF6 (KLF transcription factor 6)
(DGLBC) CDH1 (cadherin 1)

Pathogens
Helicobacter pylori (infection with)

Networks
Gastric cancer (nt06261)
Base excision repair (nt06504)
WNT signaling (nt06505)
Cadherin signaling (nt06549)

Drugs
Capecitabine
Floxuridine
Trifluridine and tipiracil hydrochloride
Docetaxel
Docetaxel
Doxorubicin hydrochloride
Mitomycin
Trastuzumab (HER2 overexpressing)
Trastuzumab deruxtecan (HER2 positive)
Nivolumab
Pembrolizumab (HER2 positive)
Pembrolizumab and berahyaluronidase alfa (express PD-L1, HER2-positive)
Ramucirumab
Zolbetuximab (HER2 negative, claudin 18.2 positive)

Disease pathway maps
Gastric cancer (hsa05226)

Subgroups
Diffuse gastric and lobular breast cancer syndrome (DGLBC)

Classification
Human diseases in ICD-11 classification > 02 Neoplasms > Malignant neoplasms, except primary neoplasms of lymphoid, haematopoietic, central nervous system or related tissues > Malignant neoplasms, stated or presumed to be primary, of specified sites, except of lymphoid, haematopoietic, central nervous system or related tissues > Malignant neoplasms of digestive organs > 2B72  Malignant neoplasms of stomach
Pathway-based classification of diseases > Replication, repair and transcription > nt06504  Base excision repair
Pathway-based classification of diseases > Signal transduction > nt06526  MAPK signaling
Pathway-based classification of diseases > Signal transduction > nt06505  WNT signaling
Pathway-based classification of diseases > Cellular processes > nt06549  Cadherin signaling
Tumor markers [br08442.html]
Cancer-associated carbohydrates [br08441.html]

Cross-references
ICD-11: 2B72.0
MeSH: D013274
OMIM: 613659 137215

References
Werner M et al. Gastric adenocarcinoma: pathomorphology and molecular pathology. J Cancer Res Clin Oncol 127:207-16 (2001) PMID:11315254 [ERBB2, MET, FGFR2, TP53, APC, CTNNB1, KRAS, CDH1]
Zheng L et al. Molecular basis of gastric cancer development and progression. Gastric Cancer 7:61-77 (2004) PMID:15224192 [CDX2, ERBB2, MET, FGFR2, TP53, APC, CTNNB1, KRAS, CDH1]
Tan P and Yeoh KG. Genetics and Molecular Pathogenesis of Gastric Adenocarcinoma. Gastroenterology 149:1153-1162.e3 (2015) PMID:26073375 [CDX2, TERT, ERBB2, CCNE1, MET, FGFR2, MLH1, TP53, APC, CTNNB1, KRAS, NRAS, CDH1, PIK3CA]
Riquelme I et al. Molecular classification of gastric cancer: Towards a pathway-driven targeted therapy. Oncotarget 6:24750-79 (2015) PMID:26267324 [CDKN1B, TGFBR1]
Stock M and Otto F. Gene deregulation in gastric cancer. Gene 360:1-19 (2005) doi:10.1016/j.gene.2005.06.026
Panani AD. Cytogenetic and molecular aspects of gastric cancer: clinical implications. Cancer Lett 266:99-115 (2008) doi:10.1016/j.canlet.2008.02.053
Vauhkonen M et al. Pathology and molecular biology of gastric cancer. Best Pract Res Clin Gastroenterol 20:651-74 (2006) doi:10.1016/j.bpg.2006.03.016
Kim CJ et al. Genetic alterations of the MYH gene in gastric cancer. Oncogene 23:6820-2 (2004) PMID:15273732 [MUTYH]
Lee JW et al. PIK3CA gene is frequently mutated in breast carcinomas and hepatocellular carcinomas. Oncogene 24:1477-80 (2005) PMID:15608678 [PIK3CA]
Park WS et al. Inactivating mutations of the caspase-10 gene in gastric cancer. Oncogene 21:2919-25 (2002) PMID:11973654 [CASP10]
Nozawa H et al. Functionally inactivating point mutation in the tumor-suppressor IRF-1 gene identified in human gastric cancer. PMID:9679752 [IRF1]
Cho YG et al. Genetic alterations of the KLF6 gene in gastric cancer. Oncogene 24:4588-90 (2005) PMID:15824733 [KLF6]
Benusiglio PR et al. CDH1 germline mutations and the hereditary diffuse gastric and lobular breast cancer syndrome: a multicentre study. J Med Genet 50:486-9 (2013) PMID:23709761 [DGLBC]
